Organism: Homo sapiens
Source: HGNC, mainclass

Members (7):
APTX, DCPS, FHIT, GALT, HINT1, HINT2, HINT3

Category: Histidine triad superfamily